Type: protein
Organism: Homo sapiens

Targets:
- [this protein] up-regulates the activity of GNA12 by binding. PMID 35302493
- [this protein] up-regulates the activity of GNA13 by binding. PMID 35302493
- [this protein] up-regulates the activity of GNA15 by binding. PMID 37742189, PMID 35302493
- [this protein] up-regulates the activity of GNAI1 by binding. PMID 31160049, PMID 35302493
- [this protein] up-regulates the activity of GNAI2 by binding. PMID 35302493
- [this protein] up-regulates the activity of GNAI3 by binding. PMID 31160049
- [this protein] up-regulates the activity of GNAO1 by binding. PMID 37742189, PMID 31160049, PMID 35302493
- [this protein] up-regulates the activity of GNAZ by binding. PMID 35302493, PMID 31160049

Regulator: NPFFR1
Identifier: Q9GZQ6
Protein name: Neuropeptide FF receptor 1